MNXR167218: reaction in the MetaNetX namespace

Reaction: malonyl-CoA + (19Z,22Z,25Z,28Z,31Z)-tetratriacontapentaenoyl-CoA + H(+) = CO2 + 3-oxo-(21Z,24Z,27Z,30Z,33Z)-hexatriacontapentaenoyl-CoA + CoA
Mass and charge balanced.
Compounds:
- malonyl-CoA (MNXM1106093; chebi:57384), C24H33N7O19P3S, charge -5, SMILES CC(C)(COP(=O)([O-])OP(=O)([O-])OC[C@H]1O[C@@H](N2C=NC3=C2N=CN=C3N)[C@H](O)[C@@H]1OP(=O)([O-])[O-])[C@@H](O)C(=O)NCCC(=O)NCCSC(=O)CC(=O)[O-]
- (19Z,22Z,25Z,28Z,31Z)-tetratriacontapentaenoyl-CoA (MNXM145950; chebi:74260), C55H88N7O17P3S, charge -4, SMILES CC/C=C\C/C=C\C/C=C\C/C=C\C/C=C\CCCCCCCCCCCCCCCCCC(=O)SCCNC(=O)CCNC(=O)[C@H](O)C(C)(C)COP(=O)([O-])OP(=O)([O-])OC[C@H]1O[C@@H](N2C=NC3=C2N=CN=C3N)[C@H](O)[C@@H]1OP(=O)([O-])[O-]
- H(+) (MNXM1; mnx:PROTON), H, charge 1, SMILES [H+]
- CO2 (MNXM13; chebi:16526), CO2, charge 0, SMILES O=C=O
- 3-oxo-(21Z,24Z,27Z,30Z,33Z)-hexatriacontapentaenoyl-CoA (MNXM146100; chebi:74261), C57H90N7O18P3S, charge -4, SMILES CC/C=C\C/C=C\C/C=C\C/C=C\C/C=C\CCCCCCCCCCCCCCCCCC(=O)CC(=O)SCCNC(=O)CCNC(=O)[C@H](O)C(C)(C)COP(=O)([O-])OP(=O)([O-])OC[C@H]1O[C@@H](N2C=NC3=C2N=CN=C3N)[C@H](O)[C@@H]1OP(=O)([O-])[O-]
- CoA (MNXM727276; chebi:57287), C21H32N7O16P3S, charge -4, SMILES CC(C)(COP(=O)([O-])OP(=O)([O-])OC[C@H]1O[C@@H](N2C=NC3=C2N=CN=C3N)[C@H](O)[C@@H]1OP(=O)([O-])[O-])[C@@H](O)C(=O)NCCC(=O)NCCS

The same reaction in each source database:
- Rhea 36871: (19Z,22Z,25Z,28Z,31Z)-tetratriacontapentaenoyl-CoA + malonyl-CoA + H(+) = 3-oxo-(21Z,24Z,27Z,30Z,33Z)-hexatriacontapentaenoyl-CoA + CO2 + CoA
